Psmb8 (MGI:MGI:1346527)
Organism: Mus musculus
Type: Gene Ontology causal activity model

Annotated activities:
- Psmb8 acts causally upstream of or within antigen processing and presentation [mutant phenotype: PMID 15356141]
- Psmb8 has protein binding; input Pithd1; occurs in testis [physical interaction: PMID 31915251]
Other statements:
- Psmb8 (part of proteasome core complex) [direct assay: PMID 17540904]